MNXR176894: L-tyrosine monooxygenase

Reaction: L-dopa = O2 + L-tyrosine
Not balanced or not checked.

The same reaction in each source database:
- ModelSEED rxn24119 (L-tyrosine monooxygenase; RXN-5861.c): O2 + L-Tyrosine = L-Dopa
